One subsystem of Haecon_GEMv05, a genome-scale metabolic model of Haemonchus contortus: 339 reactions and 34 genes (part 1 of 2).

1. Transport into the Mitochondria (Carnitine)
   ocosatetraenoylcarnitine [cytosol] <=> ocosatetraenoylcarnitine [mitochondria]
   Genes: V3C99_009636

2. Transport into the Mitochondria (Carnitine)
   eicosanoylcarnitine [cytosol] <=> eicosanoylcarnitine [mitochondria]
   Genes: V3C99_009636

3. C160 Transport into the Mitochondria
   L-palmitoylcarnitine [cytosol] <=> L-palmitoylcarnitine [mitochondria]
   Genes: V3C99_009636
   Evidence: PMID 14598172

4. C161 Transport into the Mitochondria, EC 2.3.1.21
   palmitoleoyl-carnitine [cytosol] <=> palmitoleoyl-carnitine [mitochondria]
   Genes: V3C99_009636

5. C180 Transport into the Mitochondria
   stearoylcarnitine [cytosol] <=> stearoylcarnitine [mitochondria]
   Genes: V3C99_009636
   Evidence: PMID 14598172

6. Arachidonic Acid Transport into the Mitochondria
   arachidonyl-carnitine [cytosol] <=> arachidonyl-carnitine [mitochondria]
   Genes: V3C99_009636
   Evidence: PMID 14598172

7. C226 Transport into the Mitochondria
   docosahexaenoylcarnitine [cytosol] <=> docosahexaenoylcarnitine [mitochondria]
   Evidence: PMID 14598172

8. Transport into the Mitochondria (Carnitine)
   (7Z,10Z,13Z,16Z,19Z)-docosapentaenoylcarnitine [cytosol] <=> (7Z,10Z,13Z,16Z,19Z)-docosapentaenoylcarnitine [mitochondria]
   Genes: V3C99_009636

9. Carnitine Dimethyl Nonanoyl Transferase, Revsible, Peroxisomal, EC 2.3.1.7
   L-carnitine + 4,8-Dimethylnonanoyl Coenzyme A <=> CoA + 4,8-dimethylnonanoylcarnitine  (peroxisome)
   Genes: V3C99_013759
   Evidence: PMID 15464416, 7829107

10. Transport into the Mitochondria (Carnitine), EC 3.5.4.12
   (4Z,7Z,10Z,13Z,16Z)-docosapentaenoylcarnitine [cytosol] <=> (4Z,7Z,10Z,13Z,16Z)-docosapentaenoylcarnitine [mitochondria]
   Genes: V3C99_009636

11. Transport into the Mitochondria (Carnitine)
   eicosatrienoylcarnitine [cytosol] <=> eicosatrienoylcarnitine [mitochondria]
   Genes: V3C99_009636

12. Transport of 2, 6 Dimethylheptanoyl Carnitine, Mitochondrial, EC 2.5.1.1
   2,6-dimethylheptanoyl-carnitine [cytosol] <=> 2,6-dimethylheptanoyl-carnitine [mitochondria]

13. 4, 8 Dimethylnonanoyl Carnitine Transport, Mitochondrial, EC 2.3.1.21
   4,8-dimethylnonanoylcarnitine [cytosol] <=> 4,8-dimethylnonanoylcarnitine [mitochondria]
   Evidence: PMID 9299016, 9819701

14. Transport of 8Z,11Z,14Z,17Z-Eicosatetraenoylcarnitine, Mitochondrial
   (8Z,11Z,14Z,17Z)-eicosatetraenoylcarnitine [cytosol] <=> (8Z,11Z,14Z,17Z)-eicosatetraenoylcarnitine [mitochondria]
   Genes: V3C99_009636

15. Fatty-Acyl-Acp Hydrolase, EC 3.1.2.14
   H2O + Linoleic Acid ACP (All Cis) <=> [ACP] + H+ + linoleate  (cytosol)
   Evidence: PMID 9159116

16. Fatty-Acyl-Acp Hydrolase, EC 3.1.2.14
   H2O + Linoelaidic Acid ACP (All Trans) <=> (6Z,9Z)-octadecadienoic acid + [ACP] + H+  (cytosol)
   Evidence: PMID 9159116

17. Fatty-Acid- Coenzyme A Ligase, EC 6.2.1.3
   ATP + CoA + elaidate => (2E)-octadecenoyl-CoA + AMP + PPi  (cytosol)
   Genes: V3C99_008910
   Evidence: PMID 15292367

18. Carnitine O-Palmitoyltransferase, EC 2.3.1.21
   (2E)-octadecenoyl-CoA + L-carnitine <=> (9E)-octadecenoylcarnitine + CoA  (cytosol)
   Genes: V3C99_010763

19. Transport of (9E)-Octadecenoylcarnitine, Mitochondrial, EC 2.3.1.21
   (9E)-octadecenoylcarnitine [cytosol] <=> (9E)-octadecenoylcarnitine [mitochondria]
   Genes: V3C99_009636

20. Beta Oxidation of Long Chain Fatty Acid, EC 4.2.1.74
   5 CoA + 2 FAD + gamma-linolenoyl-CoA + 5 H2O + 5 NAD+ => 5 acetyl-CoA + 2 FADH2 + 5 H+ + 5 NADH + octanoyl-CoA  (peroxisome)
   Genes: V3C99_004769

21. Fatty Acid Beta Oxidation (C8->C6), Peroxisomal
   CoA + FAD + H2O + NAD+ + octanoyl-CoA => acetyl-CoA + FADH2 + H+ + hexanoyl-CoA + NADH  (peroxisome)
   Genes: V3C99_004769
   Evidence: PMID 11411544

22. Fatty Acid Beta Oxidation (C6->C4), Peroxisomal
   CoA + FAD + H2O + hexanoyl-CoA + NAD+ => acetyl-CoA + butyryl-CoA + FADH2 + H+ + NADH  (peroxisome)
   Genes: V3C99_004769
   Evidence: PMID 11356164

23. Hexanoyl-CoA hydrolase, Peroxisome
   H2O + hexanoyl-CoA => CoA + H+ + hexanoic acid  (peroxisome)
   Genes: V3C99_013654 or V3C99_015552

24. Beta Oxidation of Long Chain Fatty Acid, EC 4.2.1.74
   (4Z,7Z,10Z,13Z,16Z,19Z)-docosahexaenoyl-CoA + CoA + H2O + NAD+ => (5Z,8Z,11Z,14Z,17Z)-eicosapentaenoyl-CoA + acetyl-CoA + H+ + NADH  (mitochondria)
   Genes: (V3C99_001197 and V3C99_002456 and V3C99_005832 and V3C99_011883) or (V3C99_001197 and V3C99_002456 and V3C99_005832 and V3C99_011883 and V3C99_013502) or (V3C99_002456 and V3C99_005832 and V3C99_011883) or (V3C99_002456 and V3C99_005832 and V3C99_011883 and V3C99_013502)
   Evidence: PMID 2565344, 3035565

25. Acetyl Coenzyme A C-Acyltransferase, EC 2.3.1.16
   CoA + 3-Oxo-Cis-8-Tetradecenoyl Coenzyme A <=> acetyl-CoA + Cis-6-Dodecenoyl Coenzyme A  (mitochondria)
   Genes: V3C99_000507 or V3C99_002456 or V3C99_005832
   Evidence: PMID 10407780, 7775433

26. Acyl Coenzyme A Oxidase, EC 1.3.3.6
   O2 + Cis-6-Dodecenoyl Coenzyme A => H2O2 + trans,cis-lauro-2,6-dienoyl-CoA  (mitochondria)
   Genes: V3C99_004769
   Evidence: PMID 11356164, 7775433

27. Beta Oxidation of Long Chain Fatty Acid, EC 4.2.1.74
   (15Z)-tetracosenoyl-CoA + 3 CoA + 3 FAD + 3 H2O + 3 NAD+ => 3 acetyl-CoA + 3 FADH2 + 3 H+ + 3 NADH + oleoyl-CoA  (peroxisome)
   Genes: V3C99_004769

28. Beta Oxidation of Long Chain Fatty Acid, EC 4.2.1.74
   (9Z,12Z,15Z,18Z)-tetracosatetraenoyl-CoA + CoA + FAD + H2O + NAD+ => acetyl-CoA + FADH2 + H+ + NADH + (7Z,10Z,13Z,16Z)-docosatetraenoyl-CoA  (peroxisome)
   Genes: V3C99_004769

29. Beta Oxidation of Long Chain Fatty Acid, EC 4.2.1.74
   CoA + FAD + H2O + NAD+ + (7Z,10Z,13Z,16Z)-docosatetraenoyl-CoA => acetyl-CoA + arachidonyl-CoA + FADH2 + H+ + NADH  (peroxisome)
   Genes: V3C99_004769

30. Palmitoyl Coenzyme A:L-Carnitine O-Palmitoyltransferase, EC 2.3.1.21
   arachidonyl-CoA + L-carnitine => CoA + arachidonyl-carnitine  (peroxisome)
   Genes: V3C99_010763
   Evidence: PMID 1735445, 1988962, 2355017, 6361812, 7892212

31. Peroxisomal Acyl Coenzyme A Thioesterase, EC 4.1.1.65
   H2O + (7Z,10Z,13Z,16Z)-docosatetraenoyl-CoA => CoA + H+ + adrenic acid  (peroxisome)
   Genes: V3C99_017659
   Evidence: PMID 10944470

32. Beta Oxidation of Long Chain Fatty Acid, EC 4.2.1.74
   (9Z,12Z,15Z,18Z,21Z)-tetracosapentaenoyl-CoA + CoA + FAD + H2O + NAD+ => acetyl-CoA + FADH2 + H+ + NADH + (7Z,10Z,13Z,16Z,19Z)-docosapentaenoyl-CoA  (peroxisome)
   Genes: V3C99_004769

33. Beta Oxidation of Long Chain Fatty Acid, EC 4.2.1.74
   (6Z,9Z,12Z,15Z,18Z)-tetracosapentaenoyl-CoA + CoA + FAD + H2O + NAD+ => (4Z,7Z,10Z,13Z,16Z)-docosapentaenoyl-CoA + acetyl-CoA + FADH2 + H+ + NADH  (peroxisome)
   Genes: V3C99_004769

34. Beta Oxidation of Long Chain Fatty Acid, EC 4.2.1.74
   (4Z,7Z,10Z,13Z,16Z)-docosapentaenoyl-CoA + CoA + FAD + H2O + NAD+ => acetyl-CoA + FADH2 + H+ + NADH + (5Z,8Z,11Z,14Z,17Z)-eicosapentaenoyl-CoA  (peroxisome)
   Genes: V3C99_004769

35. Beta Oxidation of Long Chain Fatty Acid, EC 4.2.1.74
   CoA + H2O + NAD+ + (5Z,8Z,11Z,14Z,17Z)-eicosapentaenoyl-CoA => acetyl-CoA + H+ + NADH + (6Z,9Z,12Z,15Z)-octadecatetraenoyl-CoA  (peroxisome)
   Genes: V3C99_004769

36. Beta Oxidation of Long Chain Fatty Acid, EC 4.2.1.74
   5 CoA + FAD + 5 H2O + 5 NAD+ + (6Z,9Z,12Z,15Z)-octadecatetraenoyl-CoA => 5 acetyl-CoA + FADH2 + 5 H+ + 5 NADH + octanoyl-CoA  (peroxisome)
   Genes: V3C99_004769

37. Fatty Acid Beta Oxidation (C18:4->C16:4), Peroxisomal
   CoA + FAD + H2O + NAD+ + (6Z,9Z,12Z,15Z)-octadecatetraenoyl-CoA => acetyl-CoA + FADH2 + H+ + NADH + 4,7,10,13-Hexadecatetraenoyl Coenzyme A  (peroxisome)
   Genes: V3C99_004769
   Evidence: PMID 20558530

38. Fatty Acid Beta Oxidation (C16:4->C16:5), Peroxisomal
   FAD + 4,7,10,13-Hexadecatetraenoyl Coenzyme A => FADH2 + 2,4,7,10,13-Hexadecapentaenoyl Coenzyme A  (peroxisome)
   Genes: V3C99_004769
   Evidence: PMID 18536048, 17458872

39. Fatty Acid Beta Oxidation (C22:5->C22:6), Peroxisomal
   (4Z,7Z,10Z,13Z,16Z)-docosapentaenoyl-CoA + FAD => FADH2 + 2,4,7,10,13,16-Docosahexenoyl Coenzyme A  (peroxisome)
   Genes: V3C99_004769
   Evidence: PMID 18536048, 17458872

40. Beta Oxidation of Long Chain Fatty Acid, EC 4.2.1.74
   (6Z,9Z,12Z,15Z,18Z,21Z)-tetracosahexaenoyl-CoA + CoA + FAD + H2O + NAD+ => (4Z,7Z,10Z,13Z,16Z,19Z)-docosahexaenoyl-CoA + acetyl-CoA + FADH2 + H+ + NADH  (peroxisome)
   Genes: V3C99_004769

41. Beta Oxidation of Long Chain Fatty Acid, EC 4.2.1.74
   (4Z,7Z,10Z,13Z,16Z,19Z)-docosahexaenoyl-CoA + CoA + H2O + NAD+ => acetyl-CoA + H+ + NADH + (5Z,8Z,11Z,14Z,17Z)-eicosapentaenoyl-CoA  (peroxisome)
   Genes: V3C99_004769

42. Beta Oxidation of Long Chain Fatty Acid, EC 4.2.1.74
   CoA + FAD + H2O + hexacosanoyl-CoA + NAD+ => acetyl-CoA + FADH2 + H+ + NADH + tetracosanoyl-CoA  (peroxisome)
   Genes: V3C99_004769

43. Beta Oxidation of Long Chain Fatty Acid, EC 4.2.1.74
   2 CoA + 2 FAD + 2 H2O + 2 NAD+ + tetracosanoyl-CoA => 2 acetyl-CoA + eicosanoyl-CoA + 2 FADH2 + 2 H+ + 2 NADH  (peroxisome)
   Genes: V3C99_004769

44. Beta Oxidation of Long Chain Fatty Acid, EC 4.2.1.74
   CoA + eicosanoyl-CoA + FAD + H2O + NAD+ => acetyl-CoA + FADH2 + H+ + NADH + stearoyl-CoA  (peroxisome)
   Genes: V3C99_004769

45. Beta Oxidation of Long Chain Fatty Acid, EC 2.3.1.16
   CoA + FAD + H2O + NAD+ + stearoyl-CoA => acetyl-CoA + FADH2 + H+ + NADH + palmitoyl-CoA  (peroxisome)
   Genes: V3C99_004769

46. Beta Oxidation of Long Chain Fatty Acid, EC 4.2.1.74
   4 CoA + 4 FAD + 4 H2O + 4 NAD+ + palmitoyl-CoA => 4 acetyl-CoA + 4 FADH2 + 4 H+ + 4 NADH + octanoyl-CoA  (peroxisome)
   Genes: V3C99_004769

47. Palmitoyl Coenzyme A:L-Carnitine O-Palmitoyltransferase, EC 2.3.1.21
   L-carnitine + palmitoyl-CoA <=> CoA + L-palmitoylcarnitine  (peroxisome)
   Genes: V3C99_010763
   Evidence: PMID 1735445, 1988962, 2355017, 6361812, 7892212

48. Fatty Acid Beta Oxidation (C16->C14), Peroxisomal
   CoA + FAD + H2O + NAD+ + palmitoyl-CoA => acetyl-CoA + FADH2 + H+ + myristoyl-CoA + NADH  (peroxisome)
   Genes: V3C99_004769
   Evidence: PMID 11411544, 7876265

49. Fatty Acid Beta Oxidation (C14->C12), Peroxisomal
   CoA + FAD + H2O + myristoyl-CoA + NAD+ => acetyl-CoA + FADH2 + H+ + lauroyl-CoA + NADH  (peroxisome)
   Genes: V3C99_004769
   Evidence: PMID 11411544

50. Fatty Acid Beta Oxidation (C12->C10), Peroxisomal
   CoA + FAD + H2O + lauroyl-CoA + NAD+ => acetyl-CoA + decanoyl-CoA + FADH2 + H+ + NADH  (peroxisome)
   Genes: V3C99_004769
   Evidence: PMID 11411544

51. Fatty Acid Beta Oxidation (C10->C8), Peroxisomal
   CoA + decanoyl-CoA + FAD + H2O + NAD+ => acetyl-CoA + FADH2 + H+ + NADH + octanoyl-CoA  (peroxisome)
   Genes: V3C99_004769
   Evidence: PMID 11411544

52. Fatty Acid Beta Oxidation (C24->C22), Peroxisomal
   CoA + FAD + H2O + NAD+ + tetracosanoyl-CoA => acetyl-CoA + docosanoyl-CoA + FADH2 + H+ + NADH  (peroxisome)
   Genes: V3C99_004769
   Evidence: PMID 2117919

53. Fatty Acid Beta Oxidation (C22->C20), Peroxisomal
   CoA + docosanoyl-CoA + FAD + H2O + NAD+ => acetyl-CoA + eicosanoyl-CoA + FADH2 + H+ + NADH  (peroxisome)
   Genes: V3C99_004769
   Evidence: PMID 11124748

54. Transport into the Mitochondria (Carnitine)
   hexacosanoylcarnitine [cytosol] <=> hexacosanoylcarnitine [mitochondria]
   Genes: V3C99_009636

55. Heptadecanoate Transport into the Mitochondria, EC 1.1.1.88
   heptadecanoylcarnitine [cytosol] <=> heptadecanoylcarnitine [mitochondria]
   Genes: V3C99_009636
   Evidence: PMID 14598172

56. Transport into the Mitochondria (Carnitine)
   tetracosanoylcarnitine [cytosol] <=> tetracosanoylcarnitine [mitochondria]
   Genes: V3C99_009636

57. Transport into the Mitochondria (Carnitine), EC 4.4.1.5
   (6Z,9Z)-octadecadienoylcarnitine [cytosol] <=> (6Z,9Z)-octadecadienoylcarnitine [mitochondria]
   Genes: V3C99_009636

58. Transport into the Mitochondria (Carnitine)
   linoleic-carnitine [cytosol] <=> linoleic-carnitine [mitochondria]
   Genes: V3C99_009636

59. Transport into the Mitochondria (Carnitine)
   gamma-linolenoylcarnitine [cytosol] <=> gamma-linolenoylcarnitine [mitochondria]
   Genes: V3C99_009636

60. Malonyl Coenzyme A-Acp Transacylase, Mitochondrial, EC 2.3.1.39
   malonyl-CoA + [ACP] <=> CoA + malonyl-[ACP]  (mitochondria)
   Genes: V3C99_012063
   Evidence: PMID 12882974

61. Transport into the Mitochondria (Carnitine), EC 1.14.13.39
   (15Z)-tetracosenoylcarnitine [cytosol] <=> (15Z)-tetracosenoylcarnitine [mitochondria]
   Genes: V3C99_009636

62. Transport into the Cytosol from Peroxisome (Carnitine)
   O-propanoylcarnitine [peroxisome] => O-propanoylcarnitine [cytosol]
   Evidence: PMID 7654220

63. Transport into the Mitochondria from Cytosol (Carnitine)
   O-propanoylcarnitine [cytosol] <=> O-propanoylcarnitine [mitochondria]
   Genes: V3C99_009636
   Evidence: PMID 7654220

64. Pentadecanoate Transport into the Mitochondria, EC 4.2.1.17
   pentadecanoylcarnitine [cytosol] <=> pentadecanoylcarnitine [mitochondria]
   Genes: V3C99_009636
   Evidence: PMID 14598172

65. Peroxisomal Acyl Coenzyme A Thioesterase
   H2O + Pristanoyl Coenzyme A => CoA + H+ + (2S)-pristanic acid  (peroxisome)
   Genes: V3C99_017659
   Evidence: PMID 10944470

66. Long-Chain-Fatty-Acid- Coenzyme A Ligase, EC 6.2.1.3
   ATP + CoA + (2S)-pristanic acid => (2S)-pristanoyl-CoA + AMP + PPi  (peroxisome)
   Genes: V3C99_001177 or V3C99_008910 or V3C99_017659 or V3C99_019229
   Evidence: PMID 11060359, 11356164

67. Peroxisomal Acyl Coenzyme A Thioesterase
   H2O + (3R)-phytanoyl-CoA => CoA + H+ + (3R)-phytanic acid  (peroxisome)
   Genes: V3C99_017659
   Evidence: PMID 10944470

68. Transport into the Mitochondria (Carnitine), EC 2.4.99.7
   (6Z,9Z,12Z,15Z)-octadecatetraenoylcarnitine [cytosol] <=> (6Z,9Z,12Z,15Z)-octadecatetraenoylcarnitine [mitochondria]
   Genes: V3C99_009636

69. Transport into the Mitochondria (Carnitine)
   (9Z,12Z,15Z,18Z,21Z)-tetracosapentaenoylcarnitine [cytosol] <=> (9Z,12Z,15Z,18Z,21Z)-tetracosapentaenoylcarnitine [mitochondria]
   Genes: V3C99_009636

70. Transport into the Mitochondria (Carnitine), EC 3.6.1.15
   (6Z,9Z,12Z,15Z,18Z)-tetracosapentaenoylcarnitine [cytosol] <=> (6Z,9Z,12Z,15Z,18Z)-tetracosapentaenoylcarnitine [mitochondria]
   Genes: V3C99_009636

71. Transport into the Mitochondria (Carnitine)
   (9Z,12Z,15Z,18Z)-tetracosatetraenoylcarnitine [cytosol] <=> (9Z,12Z,15Z,18Z)-tetracosatetraenoylcarnitine [mitochondria]
   Genes: V3C99_009636

72. Transport into the Mitochondria (Carnitine), EC 1.11.1.7
   (5Z,8Z,11Z,14Z,17Z)-eicosapentaenoylcarnitine [cytosol] <=> (5Z,8Z,11Z,14Z,17Z)-eicosapentaenoylcarnitine [mitochondria]
   Genes: V3C99_009636

73. Transport into the Mitochondria (Carnitine), EC 2.7.1.28
   tetradecenoylcarnitine(5) [cytosol] <=> tetradecenoylcarnitine(5) [mitochondria]
   Genes: V3C99_009636

74. Long-Chain-Fatty-Acid---Coa Ligase, EC 6.2.1.3
   ATP + CoA + palmitolate => AMP + PPi + (2E)-hexadecenoyl-CoA  (endoplasmic reticulum)
   Genes: V3C99_001177 or V3C99_008910 or V3C99_019229
   Evidence: PMID 8584017

75. Long-Chain-Fatty-Acid---Coa Ligase, EC 6.2.1.3
   ATP + CoA + palmitolate => AMP + PPi + (2E)-hexadecenoyl-CoA  (cytosol)
   Genes: V3C99_001177 or V3C99_008910 or V3C99_019229
   Evidence: PMID 8584017

76. Carnitine O-Palmitoyltransferase, EC 2.3.1.21
   L-carnitine + (2E)-hexadecenoyl-CoA <=> CoA + hexadecenoylcarnitine(9)  (cytosol)
   Genes: V3C99_010763

77. C161 Transport into the Mitochondria, EC 2.3.1.21
   hexadecenoylcarnitine(9) [cytosol] <=> hexadecenoylcarnitine(9) [mitochondria]
   Genes: V3C99_009636

78. Long-Chain-Fatty-Acid---Coa Ligase, EC 6.2.1.3
   ATP + CoA + 8 H+ + stearidonic acid => AMP + PPi + stearoyl-CoA  (endoplasmic reticulum)
   Genes: V3C99_001177 or V3C99_008910 or V3C99_019229
   Evidence: PMID 8584017

79. Long-Chain-Fatty-Acid---Coa Ligase, EC 6.2.1.3
   ATP + CoA + linolenate => AMP + gamma-linolenoyl-CoA + PPi  (endoplasmic reticulum)
   Genes: V3C99_001177 or V3C99_008910 or V3C99_019229
   Evidence: PMID 8584017

80. MAR03393, EC 3.3.2.9
   gamma-linolenoyl-CoA + H+ + malonyl-CoA => CO2 + CoA + 3-oxo-dihomo-gamma-linolenoyl-CoA  (endoplasmic reticulum)
   Genes: V3C99_007688 or V3C99_008382 or V3C99_008516 or V3C99_009904
   Evidence: PMID 10970790

81. Active Transport
   L-carnitine [mitochondria] + propanoyl-CoA [cytosol] <=> L-carnitine [cytosol] + propanoyl-CoA [mitochondria]
   Evidence: PMID 12133002, 4475632, 5810070

82. Transport of Octadecenoyl Coenzyme A into Mitochondrial Matrix, EC 2.3.1.21
   L-carnitine + oleoyl-CoA <=> CoA + octadecenoylcarnitine(5)  (cytosol)
   Genes: V3C99_010763
   Evidence: PMID 1988962

83. C181 Transport into the Mitochondria, EC 2.3.1.21
   octadecenoylcarnitine(5) [cytosol] <=> octadecenoylcarnitine(5) [mitochondria]
   Genes: V3C99_009636
   Evidence: PMID 14598172

84. Carnitine O-Palmitoyltransferase, EC 2.3.1.21
   L-carnitine + linolenoyl-CoA <=> CoA + Alpha-Linolenyl Carnitine  (cytosol)
   Genes: V3C99_010763

85. Transport into the Mitochondria (Carnitine)
   Alpha-Linolenyl Carnitine [cytosol] <=> Alpha-Linolenyl Carnitine [mitochondria]
   Genes: V3C99_009636

86. Production of Decanoylcarnitine
   decanoyl-CoA + L-carnitine <=> CoA + Decanoyl Carnitine  (cytosol)
   Genes: V3C99_010763
   Evidence: PMID 18767270, 18075239

87. Production of Decenoylcarnitine
   L-carnitine + Decenoyl Coenzyme A <=> CoA + Decenoyl Carnitine  (cytosol)
   Genes: V3C99_010763
   Evidence: PMID 7551818

88. Production of Decadienoylcarnitine
   L-carnitine + Decadienoyl Coenzyme A <=> CoA + Decadienoyl Carnitine  (cytosol)
   Genes: V3C99_010763
   Evidence: PMID 19578400

89. Production of Sebacoylcarnitine
   L-carnitine + Sebacoyl Coenzyme A <=> CoA + Sebacoyl Carnitine  (cytosol)
   Genes: V3C99_010763
   Evidence: PMID 20173117

90. Transport of Sebacoyl Carnitine into Cytosol
   Sebacoyl Carnitine [peroxisome] <=> Sebacoyl Carnitine [cytosol]
   Genes: V3C99_009636
   Evidence: PMID 18264800, 11001805, 10486279, 11257506

91. Production of 3-Ohdecanoylcarnitinec
   L-carnitine + (S)-hydroxydecanoyl-CoA <=> CoA + 3-Hydroxydecanoylcarnitine  (cytosol)
   Genes: V3C99_010763
   Evidence: PMID 10657396, 15794660

92. Production of Dodecenoylcarnitine
   L-carnitine + (2E)-dodecenoyl-CoA <=> CoA + Dodecenoyl Carnitine  (cytosol)
   Genes: V3C99_010763
   Evidence: PMID 18678604

93. Production of 3-Ohdodecanoylcarnitinec
   L-carnitine + (S)-3-hydroxydodecanoyl-CoA <=> CoA + 3-Hydroxydodecanoylcarnitine  (cytosol)
   Genes: V3C99_010763
   Evidence: PMID 10657396, 15794660

94. Production of Tetradecenoylcarnitine
   L-carnitine + Tetradecenoyl Coenzyme A <=> CoA + Tetradecenoyl Carnitine  (cytosol)
   Genes: V3C99_010763
   Evidence: PMID 19327992, 18670371, 15466478, 11433098

95. Production of 3-Hydroxytetradecenoyl Carnitine
   L-carnitine + 3-Hydroxy Tetradecenoyl-7 Coenzyme A <=> CoA + 3-Hydroxy Tetradecenoyl-7-Carnitine  (cytosol)
   Genes: V3C99_010763
   Evidence: PMID 21281499

96. Production of Tetradecadienoylcarnitine
   L-carnitine + Tetradecadienoyl Coenzyme A <=> CoA + Tetradecadienoyl Carnitine  (cytosol)
   Genes: V3C99_010763
   Evidence: PMID 11433098

97. Production of 3-Hydroxytetradeca Dienoyl Carnitine
   L-carnitine + 3-Hydroxy Trans5,8Tetradecadienoyl Coenzyme A <=> CoA + 3-Hydroxy Trans5,8Tetradecadienoyl Carnitine  (cytosol)
   Genes: V3C99_010763
   Evidence: PMID 21281499

98. Production of 3-Hydroxytetradecanoylcarnitine
   L-carnitine + (S)-3-hydroxytetradecanoyl-CoA <=> CoA + 3-Hydroxy-Tetradecanoyl Carnitine  (cytosol)
   Genes: V3C99_010763
   Evidence: PMID 15896654

99. Production of 3-Hydroxyhexadecenoylcarnitine
   L-carnitine + 3-Hydroxyhexadecenoyl Coenzyme A <=> CoA + 3-Hydroxyhexadecenoylcarnitine  (cytosol)
   Genes: V3C99_010763
   Evidence: PMID 15794660

100. Production of 3-Hydroxy Hexadecadienoyl Carnitine
   L-carnitine + 3-Hydroxy Trans7,10-Hexadecadienoyl Coenzyme A <=> CoA + 3-Hydroxy Trans7,10-Hexadecadienoyl Carnitine  (cytosol)
   Genes: V3C99_010763
   Evidence: PMID 21281499

101. Production of Hexadecanedioylcarnitine
   L-carnitine + Hexadecanedioyl Coenzyme A <=> CoA + Hexadecanedioic Acid Mono-L-Carnitine Ester  (cytosol)
   Genes: V3C99_010763
   Evidence: PMID 20173117
   Note: Journal of lipid research vol 15(1974)

102. Production of 3-Hydroxyhexadecanoylcarnitinec
   L-carnitine + 3-Hydroxyhexadecanoyl Coenzyme A <=> CoA + 3-Hydroxyhexadecanoylcarnitine  (cytosol)
   Genes: V3C99_010763
   Evidence: PMID 15794660

103. Production of 3-Hydroxyoctadecenoylcarnitinec
   L-carnitine + 3-Hydroxyoctadecenoyl Coenzyme A <=> CoA + 3-Hydroxy-Octadecenoyl Carnitine  (cytosol)
   Genes: V3C99_010763
   Evidence: PMID 15794660

104. Production of 3-Hydroxyoctadecadienoylcarnitine
   L-carnitine + 3-Hydroxyoctadecadienoyl Coenzyme A <=> CoA + 3-Hydroxyoctadecadienoylcarnitine  (cytosol)
   Genes: V3C99_010763
   Evidence: PMID 15794660

105. Production of 3-Hydroxyoctadecanoylcarnitine
   L-carnitine + (S)-3-Hydroxyoctadecanoyl Coenzyme A <=> CoA + 3-Hydroxyoctadecanoyl Carnitine  (cytosol)
   Genes: V3C99_010763
   Evidence: PMID 7977144

106. Production of 3-Hydroxybytyryl Carnitinec
   L-carnitine + (R)-3-hydroxybutanoyl-CoA <=> CoA + 3-Hydroxy Butyryl Carnitine  (cytosol)
   Genes: V3C99_010763
   Evidence: PMID 17442642

107. Production of Isovalerylcarnitine
   L-carnitine + isovaleryl-CoA <=> CoA + Isovaleryl Carnitine  (cytosol)
   Genes: V3C99_010763
   Evidence: PMID 20807522, 20591710

108. Production of Tiglylcarnitine
   L-carnitine + tiglyl-CoA <=> CoA + Tiglyl Carnitine  (cytosol)
   Genes: V3C99_010763
   Evidence: PMID 8930414, 14518824

109. Production of Hexanoylcarnitine
   hexanoyl-CoA + L-carnitine <=> CoA + Hexanoyl Carnitine  (cytosol)
   Genes: V3C99_010763
   Evidence: PMID 8214594, 8496747, 8491807

110. Production of Adipoylcarnitine
   L-carnitine + Adipoyl Coenzyme A <=> CoA + Adipoyl Carnitine  (cytosol)
   Genes: V3C99_010763

111. Transport of Adipoyl Carnitine into Cytosol
   Adipoyl Carnitine [peroxisome] <=> Adipoyl Carnitine [cytosol]
   Genes: V3C99_009636
   Evidence: PMID 18264800, 11001805, 10486279, 11257506

112. Production of Ocetenoylcarnitine
   L-carnitine + Octenoyl Coenzyme A <=> CoA + Octenoyl Carnitine  (cytosol)
   Genes: V3C99_010763
   Evidence: PMID 16046200

113. Production of Suberylcarnitine
   L-carnitine + Suberyl Coenzyme A <=> CoA + Suberyl Carnitine  (cytosol)
   Genes: V3C99_010763

114. Transport of Suberyl Carnitine into Cytosol
   Suberyl Carnitine [peroxisome] <=> Suberyl Carnitine [cytosol]
   Genes: V3C99_009636
   Evidence: PMID 18264800, 11001805, 10486279, 11257506

115. Formation of Dodecanedioyl Carnitine
   L-carnitine + Dodecanedioyl Coenzyme A <=> CoA + Dodecanedioyl Carnitine  (cytosol)
   Genes: V3C99_010763
   Evidence: PMID 16146704

116. Transport of Dodecanedioyl Carnitine into Cytosol
   Dodecanedioyl Carnitine [peroxisome] <=> Dodecanedioyl Carnitine [cytosol]
   Genes: V3C99_009636
   Evidence: PMID 18264800, 11001805, 10486279, 11257506

117. Succ->C4Dcc
   L-carnitine + succinyl-CoA <=> CoA + Succinyl Carnitine  (cytosol)
   Genes: V3C99_010763
   Evidence: PMID 15060085

118. Transport of Succinyl Carnitine into Cytosol
   Succinyl Carnitine [peroxisome] <=> Succinyl Carnitine [cytosol]
   Genes: V3C99_009636
   Evidence: PMID 18264800, 11001805, 10486279, 11257506

119. Production of Glutaryl Carnitine
   H+ + L-carnitine + glutaryl-CoA <=> CoA + Glutaryl Carnitine  (cytosol)
   Genes: V3C99_010763
   Evidence: PMID 16602100
   Note: http://www.perkinelmergenetics.com/GlutaricAcidemiaTypeI.html

120. (3-Hydroxyisovalerylcoa->3-Hydroxyisovalerylcarnitine)
   L-carnitine + 3-Hydroxyisovaleryl Coenzyme A <=> CoA + 3-Hydroxy-Isovaleryl Carnitine  (cytosol)
   Genes: V3C99_010763
   Evidence: PMID 8582058
   Note: http://www.perkinelmergenetics.com/3Hydroxy3MethylglutarylCoALyaseDeficiency.html

121. Transport of 11-Octadecenoyl Carnitine into the Mitochondrial Matrix
   L-carnitine + 11-Octadecenoyl Coenzyme A <=> CoA + 11-Octadecenoyl Carnitine  (cytosol)
   Genes: V3C99_010763
   Evidence: PMID 10856709, 9063439, 11257506

122. Transport of 11-Octadecenoyl Carnitine into the Mitochondrial Matrix
   11-Octadecenoyl Carnitine [cytosol] <=> 11-Octadecenoyl Carnitine [mitochondria]
   Genes: V3C99_009636
   Evidence: PMID 10856709, 9063439, 11257506

123. Transport of Octadecenoyl Coenzyme A into Mitochondrial Matrix
   L-carnitine + Octadecenoyl Coenzyme A <=> CoA + Octadecenoyl Carnitine (Hypothetical, Position Of Double Bond Unknown)  (cytosol)
   Genes: V3C99_010763
   Evidence: PMID 10856709, 9063439, 11257506

124. Transport of Octadecenoyl Coenzyme A into Mitochondrial Matrix
   Octadecenoyl Carnitine (Hypothetical, Position Of Double Bond Unknown) [cytosol] <=> Octadecenoyl Carnitine (Hypothetical, Position Of Double Bond Unknown) [mitochondria]
   Genes: V3C99_009636
   Evidence: PMID 10856709, 9063439, 11257506

125. Long-Chain-Acyl Coenzyme A Dehydrogenase, EC 2.3.1.86
   3-oxooleoyl-CoA + CoA => acetyl-CoA + palmitoleoyl-CoA  (mitochondria)
   Genes: V3C99_000507 or V3C99_002456

126. Fatty Acid Beta Oxidation (C16:1->C14:1), Mitochondrial
   CoA + FAD + H2O + NAD+ + palmitoleoyl-CoA => acetyl-CoA + FADH2 + H+ + NADH + 7-Tetradecenoyl Coenzyme A  (mitochondria)
   Genes: V3C99_002456 and V3C99_005832 and V3C99_013637
   Evidence: PMID 20195903, 20490924, 17143551

127. Fatty Acid Beta Oxidation (C14:1->C12:1), Mitochondrial
   CoA + FAD + H2O + NAD+ + 7-Tetradecenoyl Coenzyme A => acetyl-CoA + FADH2 + H+ + NADH + 5-Dodecenoyl Coenzyme A  (mitochondria)
   Genes: V3C99_002456 and V3C99_005832 and V3C99_013637
   Evidence: PMID 20195903, 20490924, 17143551

128. Fatty Acid Beta Oxidation (C12:1->C10:1), Mitochondrial
   CoA + FAD + H2O + NAD+ + 5-Dodecenoyl Coenzyme A => acetyl-CoA + FADH2 + H+ + NADH + trans-3-decenoyl-CoA  (mitochondria)
   Genes: V3C99_000507 and V3C99_004001 and V3C99_018939
   Evidence: PMID 20195903, 20490924, 17143551

129. Fatty Acid Beta Oxidation (C14:1->C14:1Oh), Mitochondrial
   FAD + H2O + 7-Tetradecenoyl Coenzyme A => FADH2 + 3-Hydroxy Tetradecenoyl-7 Coenzyme A  (mitochondria)
   Genes: V3C99_005832 and V3C99_013637
   Evidence: PMID 21281499

130. Transport of 3-Hydroxytetradecenoyl Coenzyme A from Mitochondria into Cytosol
   3-Hydroxy Tetradecenoyl-7 Coenzyme A [mitochondria] <=> 3-Hydroxy Tetradecenoyl-7 Coenzyme A [cytosol]
   Genes: V3C99_005162
   Evidence: PMID 20511713, 11859412, 16908521, 8001684

131. Production of 3-Hydroxyhexadecenoylcoa
   FAD + H2O + palmitoleoyl-CoA => FADH2 + 3-Hydroxyhexadecenoyl Coenzyme A  (mitochondria)
   Genes: V3C99_005832 and V3C99_013637
   Evidence: PMID 9510849, 10657369

132. Transport of 3-Hydroxyhexadecenoylcoa from Mitochondria into the Cytosol
   3-Hydroxyhexadecenoyl Coenzyme A [mitochondria] <=> 3-Hydroxyhexadecenoyl Coenzyme A [cytosol]
   Genes: V3C99_005162
   Evidence: PMID 20511713, 11859412, 16908521, 8001684

133. 3-Hydroxyacyl Coenzyme A Dehydrogenase, EC 1.1.1.35
   NAD+ + (3S)-3-hydroxylinoleoyl-CoA <=> H+ + NADH + 3-oxolinoleoyl-CoA  (cytosol)
   Evidence: PMID 7846063

134. Long-Chain-Fatty-Acid- Coenzyme A Ligase, EC 6.2.1.3
   ATP + CoA + linoleate => AMP + linoleoyl-CoA + PPi  (mitochondria)
   Genes: V3C99_001177 or V3C99_008910 or V3C99_019229
   Evidence: PMID 10479480, 10675551, 11707336, 9784915

135. Fatty Acid Beta Oxidation (C18:2->C18:2Oh), Mitochondrial
   FAD + H2O + linoleoyl-CoA => FADH2 + 3-Hydroxyoctadecadienoyl Coenzyme A  (mitochondria)
   Genes: V3C99_005832 and V3C99_013637
   Evidence: PMID 9510849

136. Transport of 3-Hydroxyoctadecadienoyl Coenzyme A from Mitochondria into Cytosol
   3-Hydroxyoctadecadienoyl Coenzyme A [mitochondria] <=> 3-Hydroxyoctadecadienoyl Coenzyme A [cytosol]
   Genes: V3C99_005162
   Evidence: PMID 20511713, 11859412, 16908521, 8001684

137. Long-Chain-Fatty-Acid- Coenzyme A Ligase, EC 6.2.1.3
   ATP + CoA + linoleate => AMP + linoleoyl-CoA + PPi  (peroxisome)
   Genes: V3C99_001177 or V3C99_008910 or V3C99_019229
   Evidence: PMID 10479480, 10675551, 11707336, 9784915

138. Palmitoyl Coenzyme A:L-Carnitine O-Palmitoyltransferase, EC 2.3.1.21
   L-carnitine + linoleoyl-CoA => CoA + linoleic-carnitine  (peroxisome)
   Genes: V3C99_010763
   Evidence: PMID 1735445, 1988962, 2355017, 6361812, 7892212

139. MAR02818, EC 1.3.99.13
   4-cis-decenoyl-CoA + FAD => 2-trans-4-cis-decadienoyl-CoA + FADH2  (peroxisome)
   Genes: V3C99_004769
   Evidence: PMID 10407780, 11356167, 8973539, 18536048, 17458872

140. 3-Hydroxyacyl Coenzyme A Dehydrogenase, EC 1.1.1.35
   NAD+ + (3S)-3-hydroxy-cis,cis-palmito-7,10-dienoyl-CoA <=> H+ + NADH + 3-oxo-cis,cis-7,10-hexadecadienoyl-CoA  (cytosol)
   Evidence: PMID 10407780, 7775433

141. 3-Hydroxyacyl Coenzyme A Dehydrogenase, EC 1.1.1.35
   NAD+ + 3(S)-hydroxy-(5Z,8Z)-tetradecadienoyl-CoA <=> H+ + NADH + 3-oxo-cis,cis-5,8-tetradecadienoyl-CoA  (cytosol)
   Evidence: PMID 11451959

142. 3-Hydroxyacyl Coenzyme A Dehydrogenase, EC 1.1.1.35
   NAD+ + (3S)-3-hydroxydodec-cis-6-enoyl-CoA <=> H+ + NADH + 3-oxolaur-6-cis-enoyl-CoA  (cytosol)
   Evidence: PMID 11451959

143. 3-Hydroxyacyl Coenzyme A Dehydrogenase, EC 1.1.1.35
   NAD+ + (S)-3-hydroxypalmitoleoyl-CoA <=> H+ + NADH + 3-oxopalmitoleoyl-CoA  (cytosol)
   Evidence: PMID 11427448, 7923814, 8319713, 9920399

144. 3-Hydroxyacyl Coenzyme A Dehydrogenase, EC 1.1.1.35
   NAD+ + cis-(3S)-hydroxytetradec-7-enoyl-CoA <=> H+ + NADH + 3-oxomyrist-7-enoyl-CoA  (cytosol)
   Evidence: PMID 11427448, 7923814, 8319713, 9920399

145. 3-Hydroxyacyl Coenzyme A Dehydrogenase, EC 1.1.1.35
   NAD+ + 3(S)-3-Hydroxydodecen-(5Z)-Oyl Coenzyme A <=> H+ + NADH + 3-Oxolaur-Cis-5-Enoyl Coenzyme A  (cytosol)
   Evidence: PMID 11427448

146. Long-Chain-Fatty-Acid- Coenzyme A Ligase, EC 6.2.1.3
   ATP + CoA + palmitolate => AMP + palmitoleoyl-CoA + PPi  (mitochondria)
   Genes: V3C99_001177 or V3C99_008910 or V3C99_019229
   Evidence: PMID 10479480, 9784915

147. Long-Chain-Fatty-Acid- Coenzyme A Ligase, EC 6.2.1.3
   ATP + CoA + palmitolate => AMP + palmitoleoyl-CoA + PPi  (peroxisome)
   Genes: V3C99_001177 or V3C99_008910 or V3C99_019229
   Evidence: PMID 10479480, 9784915

148. MAR03291, EC 1.3.99.3
   FADH2 + Trans,Cis-Dodeca-2,5-Dienoyl Coenzyme A <=> (5Z)-dodecenoyl-CoA + FAD  (mitochondria)
   Genes: V3C99_001197 or V3C99_004769 or V3C99_014903 or V3C99_014905
   Evidence: PMID 1047780, 11135616, 8973539

149. MAR03295, EC 1.3.99.3
   FADH2 + Trans,Cis-Dodeca-2,5-Dienoyl Coenzyme A <=> (5Z)-dodecenoyl-CoA + FAD  (peroxisome)
   Genes: V3C99_004769
   Evidence: PMID 1047780, 11135616, 8973539

150. Enoyl Coenzyme A Hydratase, EC 4.2.1.17
   H2O + Trans,Cis-Dodeca-2,5-Dienoyl Coenzyme A <=> 3(S)-3-Hydroxydodecen-(5Z)-Oyl Coenzyme A  (mitochondria)
   Genes: V3C99_002456 or V3C99_004001 or V3C99_005832
   Evidence: PMID 10407780, 7923814, 9568246, 9920399

151. 3-Hydroxyacyl Coenzyme A Dehydrogenase, EC 1.1.1.35
   NAD+ + 3(S)-3-Hydroxydodecen-(5Z)-Oyl Coenzyme A <=> H+ + NADH + 3-Oxolaur-Cis-5-Enoyl Coenzyme A  (mitochondria)
   Genes: V3C99_005832 or V3C99_009075
   Evidence: PMID 11427448

152. Acyl Coenzyme A Oxidase, EC 1.3.3.6
   arachidonyl-CoA + O2 => 2-trans-cis,cis,cis,cis-4,8,11,14-eicosapentaenoyl-CoA + H2O2  (mitochondria)
   Genes: V3C99_004769
   Evidence: PMID 10407780, 7775433

153. Acyl Coenzyme A Oxidase, EC 1.3.3.6
   cis,cis-myristo-5,8-dienoyl-CoA + O2 => H2O2 + trans-2-cis,cis-5,8-tetradecatrienoyl-CoA  (mitochondria)
   Genes: V3C99_004769
   Evidence: PMID 10407780, 7775433

154. Dodecenoyl Coenzyme A Isomerase, EC 5.3.3.8
   trans-2-cis,cis-5,8-tetradecatrienoyl-CoA <=> (3E,5Z,8Z)-Tetradecatrienoyl Coenzyme A  (mitochondria)
   Genes: V3C99_013502
   Evidence: PMID 10407780, 7775433

155. MAR03376, EC 2.3.1.16
   (3E,5Z,8Z)-Tetradecatrienoyl Coenzyme A <=> Trans-2-Cis,Cis-4,8-Tetradecatrienoyl Coenzyme A  (mitochondria)
   Genes: V3C99_011883
   Evidence: PMID 10407780, 7775433

156. Dodecenoyl Coenzyme A Isomerase, EC 5.3.3.8
   Trans-2-Cis-8-Tetradecadienoyl Coenzyme A <=> Trans-3-Cis-8-Tetradecadienoyl Coenzyme A  (mitochondria)
   Genes: V3C99_013502
   Evidence: PMID 10407780, 7775433

157. Enoyl Coenzyme A Hydratase, EC 4.2.1.17
   H2O + Trans-2-Cis-8-Tetradecadienoyl Coenzyme A <=> (3S)-3-Hydroxy-Cis-8-Tetradecenoyl Coenzyme A  (mitochondria)
   Genes: V3C99_002456 or V3C99_004001 or V3C99_005832
   Evidence: PMID 10407780, 7775433

158. 3-Hydroxyacyl Coenzyme A Dehydrogenase, EC 1.1.1.35
   NAD+ + (3S)-3-Hydroxy-Cis-8-Tetradecenoyl Coenzyme A <=> H+ + NADH + 3-Oxo-Cis-8-Tetradecenoyl Coenzyme A  (mitochondria)
   Genes: V3C99_005832 or V3C99_009075
   Evidence: PMID 10407780, 7775433

159. Phytanoyl Coenzyme A Dioxygenase, EC 1.14.11.18
   AKG + O2 + 3(S)-Phytanoyl Coenzyme A => CO2 + succinate + 3(S)-2-Hydroxyphytanoyl Coenzyme A  (peroxisome)
   Genes: V3C99_008294
   Evidence: PMID 8954107

160. Phytanate- Coenzyme A Ligase, EC 6.2.1.24
   ATP + CoA + (3S)-phytanic acid => AMP + PPi + 3(S)-Phytanoyl Coenzyme A  (cytosol)
   Evidence: PMID 11356164

161. MAR03390, EC 1.14.13.30
   (2R)-pristanic acid + ATP + CoA => AMP + PPi + (2R)-pristanoyl-CoA  (cytosol)
   Evidence: PMID 11356164

162. MAR03394, EC 3.3.2.9
   H+ + NADPH + trans-2-cis,cis,cis-8,11,14-eicosatetraenoyl-CoA <=> dihomo-gamma-linolenoyl-CoA + NADP+  (endoplasmic reticulum)
   Genes: V3C99_009904
   Evidence: PMID 10970790

163. MAR03494
   dihomo-gamma-linolenoyl-CoA + H+ + malonyl-CoA => CO2 + CoA + 3-oxo-docosa-cis,cis,cis-10,13,16-trienoyl-CoA  (endoplasmic reticulum)
   Genes: V3C99_007688 or V3C99_008382 or V3C99_008516 or V3C99_009904
   Evidence: PMID 10970790

164. MAR03495, EC 6.2.1.3
   H+ + NADPH + 3-oxo-docosa-cis,cis,cis-10,13,16-trienoyl-CoA <=> NADP+ + 3(S)-hydroxy-10,13,16-all-cis-docosatrienoyl-CoA  (endoplasmic reticulum)
   Genes: V3C99_009904
   Evidence: PMID 10970790

165. MAR03496, EC 1.3.1.70
   3(S)-hydroxy-10,13,16-all-cis-docosatrienoyl-CoA <=> H2O + trans,cis,cis,cis-2,10,13,16-docosatetraenoyl-CoA  (endoplasmic reticulum)
   Genes: V3C99_009904
   Evidence: PMID 10970790

166. MAR03497, EC 2.3.1.16
   H+ + NADPH + trans,cis,cis,cis-2,10,13,16-docosatetraenoyl-CoA <=> 10,13,16-docosatrienoyl-CoA + NADP+  (endoplasmic reticulum)
   Genes: V3C99_009904
   Evidence: PMID 10970790

167. MAR03399, EC 3.3.2.9
   (6Z,9Z,12Z,15Z)-octadecatetraenoyl-CoA + H+ + malonyl-CoA => CO2 + CoA + 3-keto-eicosa-8,11,14,17-all-cis-tetraenoyl-CoA  (endoplasmic reticulum)
   Genes: V3C99_007688 or V3C99_008382 or V3C99_008516 or V3C99_009904
   Evidence: PMID 10970790

168. MAR03401, EC 3.1.3.59
   H+ + NADPH + 3-keto-eicosa-8,11,14,17-all-cis-tetraenoyl-CoA <=> NADP+ + 3(S)-hydroxy-all-cis-8,11,14,17-eicosatetraenoyl-CoA  (endoplasmic reticulum)
   Genes: V3C99_009904
   Evidence: PMID 10970790

169. MAR03402
   3(S)-hydroxy-all-cis-8,11,14,17-eicosatetraenoyl-CoA <=> H2O + eicosa-(2E,8Z,11Z,14Z,17Z)-pentaenoyl-CoA  (endoplasmic reticulum)
   Genes: V3C99_009904
   Evidence: PMID 10970790

170. MAR03395
   H+ + NADPH + eicosa-(2E,8Z,11Z,14Z,17Z)-pentaenoyl-CoA <=> (8Z,11Z,14Z,17Z)-eicosatetraenoyl-CoA + NADP+  (endoplasmic reticulum)
   Genes: V3C99_009904
   Evidence: PMID 10970790

171. MAR03500
   (8Z,11Z,14Z,17Z)-eicosatetraenoyl-CoA + H+ + malonyl-CoA => CO2 + CoA + 3-oxo-docosa-10,13,16,19-all-cis-tetraenoyl-CoA  (endoplasmic reticulum)
   Genes: V3C99_007688 or V3C99_008382 or V3C99_008516 or V3C99_009904
   Evidence: PMID 10970790

172. MAR03502, EC 6.2.1.3
   H+ + NADPH + 3-oxo-docosa-10,13,16,19-all-cis-tetraenoyl-CoA <=> NADP+ + 3(S)-hydroxy-docosa-10,13,16,19-all-cis-tetraenoyl-CoA  (endoplasmic reticulum)
   Genes: V3C99_009904
   Evidence: PMID 10970790

173. MAR03504
   3(S)-hydroxy-docosa-10,13,16,19-all-cis-tetraenoyl-CoA <=> H2O + trans,cis,cis,cis,cis-2,10,13,16,19-docosapentaenoyl-CoA  (endoplasmic reticulum)
   Genes: V3C99_009904
   Evidence: PMID 10970790

174. MAR03499, EC 1.1.1.35
   H+ + NADPH + trans,cis,cis,cis,cis-2,10,13,16,19-docosapentaenoyl-CoA <=> 10,13,16,19-docosatetraenoyl-CoA + NADP+  (endoplasmic reticulum)
   Genes: V3C99_009904
   Evidence: PMID 10970790

175. MAR03516
   10,13,16,19-docosatetraenoyl-CoA + H+ + malonyl-CoA => CO2 + CoA + 3-oxo-tetracosa-12,15,18,21-all-cis-tetraenoyl-CoA  (endoplasmic reticulum)
   Genes: V3C99_007688 or V3C99_008382 or V3C99_008516 or V3C99_009904
   Evidence: PMID 10970790

176. MAR03518
   H+ + NADPH + 3-oxo-tetracosa-12,15,18,21-all-cis-tetraenoyl-CoA <=> NADP+ + 3(S)-hydroxy-tetracosa-12,15,18,21-all-cis-tetraenoyl-CoA  (endoplasmic reticulum)
   Genes: V3C99_009904
   Evidence: PMID 10970790

177. MAR03474, EC 6.2.1.3
   H+ + NADPH + 3-oxo-tetracosa-9,12,15,18-all-cis-tetraenoyl-CoA <=> NADP+ + 3(S)-hydroxy-tetracosa-12,15,18,21-all-cis-tetraenoyl-CoA  (endoplasmic reticulum)
   Genes: V3C99_009904
   Evidence: PMID 10970790

178. MAR03479
   3(S)-hydroxy-tetracosa-12,15,18,21-all-cis-tetraenoyl-CoA <=> H2O + 2-trans-9,12,15,18-all-cis-tetracosapentaenoyl-CoA  (endoplasmic reticulum)
   Genes: V3C99_009904
   Evidence: PMID 10970790

179. MAR03442
   H+ + NADPH + 2-trans-9,12,15,18-all-cis-tetracosapentaenoyl-CoA <=> (9Z,12Z,15Z,18Z)-tetracosatetraenoyl-CoA + NADP+  (endoplasmic reticulum)
   Genes: V3C99_009904
   Evidence: PMID 10970790

Subsystem: Fatty acid oxidation